ubiquitin carboxyl-terminal hydrolase 7
KEGG ortholog K11838
Symbol: USP7, UBP15
EC: 3.4.19.12

Pathways:
* Polycomb repressive complex (map03083)
* FoxO signaling pathway (map04068)
* Epstein-Barr virus infection (map05169)
* Viral carcinogenesis (map05203)

Diseases:
* Hao-Fountain syndrome (H02528)

Functional classification:
* KEGG Orthology (KO) > Brite Hierarchies > Protein families: metabolism > Peptidases and inhibitors
* KEGG Orthology (KO) > Brite Hierarchies > Protein families: genetic information processing > Ubiquitin system
* Enzymes > 3. Hydrolases > 3.4  Acting on peptide bonds (peptidases) > 3.4.19  Omega peptidases > 3.4.19.12  ubiquitinyl hydrolase 1
* Peptidases and inhibitors > Cysteine peptidases > Family C19: ubiquitin-specific protease family
* Ubiquitin system > Deubiquitinating enzyme (DUB) > Ubiquitin-specific proteases (UBPs) > UBP/USP

Genes in model organisms:
* Homo sapiens (human): USP7
* Mus musculus (house mouse): Usp7
* Drosophila melanogaster (fruit fly): Usp7
* Caenorhabditis elegans (nematode): math-33
* Saccharomyces cerevisiae (budding yeast): UBP15
* Arabidopsis thaliana (thale cress): UBP13, UBP12
* Rattus norvegicus (rat): Usp7
* Danio rerio (zebrafish): usp7
* Schizosaccharomyces pombe (fission yeast): ubp5, ubp15
* Oryza sativa japonica (Japanese rice): 4324616, 4342469, 4352242, 9270404

Cross-references:
* GO: 0004843

References:
* Felle M et al. The USP7/Dnmt1 complex stimulates the DNA methylation activity of Dnmt1 and regulates the stability of UHRF1. Nucleic Acids Res 39:8355-65 (2011) doi:10.1093/nar/gkr528
* Everett RD et al. A novel ubiquitin-specific protease is dynamically associated with the PML nuclear domain and binds to a herpesvirus regulatory protein. EMBO J 16:566-77 (1997) PMID:9034339
